Text mining of the figure suggests these Homo sapiens genes: TLR4, TLR7, TLR9, TLR3, MYD88, TRAF6, TRAF3, MKKS, IRF3, IRF7, CCR7, IL1B, CD40, CD80, CD86
Text mining of the figure suggests these Mus musculus genes: Tlr4, Tlr7, Tlr9, Tlr3, Myd88, Traf6, Traf3, Mkks, Irf3, Irf7, Ccr7, Il1b, Ifna, Cd40, Cd80, Cd86

Caption: Impact of i-proteasome subunits on innate immune signaling in myeloid cells. Among many different pattern recognition receptors, TLRs are sensors of microbial antigens on monocytes/macrophages and dendritic cells. These membrane-bound receptors are located both on the cellular surface (TLR4—colored in red) and in endosomes (TLR3—green, TLR7—blue, TLR9—purple) (). Signaling pathways down-stream of TLR4, TLR7, and TLR9 involve the common adaptor molecule MyD88 (, ). Upon TLR stimulation, the ubiquitin E3 ligase TRAF6 engages with the TLR/MyD88 complex and generates poly-ubiquitin scaffolds (), thereby recruiting the TAK1 complex (). TAK1 then activates the IKK complex, which in turn phosphorylates IκBα. Ubiquitination of IκBα marks it for degradation by the proteasome. Thereafter, NF-κB translocates into the nucleus. Simultaneously, TAK1 induces MAP kinase signaling (), which results in the phosphorylation of ERK1/2, p38, and JNK and thereby activates the transcription factor AP-1. Both NF-κB and AP-1 induce the expression of co-stimulatory molecules (CD80, CD86, CD40) and migration signals (CCR7) on DCs, the secretion of pro-inflammatory cytokines (e.g., TNF-α, IL-6, IL-23, IL-1β), chemokines (e.g., Mip2α, MCP-1, IP-10, RANTES), and of Pentraxin3 by monocytes/macrophages (cytokines partially also by DCs). MyD88-dependent TLR7/9 signaling induces the phosphorylation of IRF7, which is a key regulator of T1IFN (IFNα, IFNβ) expression in pDCs (). Signals from TLR3 and TLR4 are transmitted by a MyD88-independent, TRIF-dependent pathway involving activating kinases (). Phosphorylation of IRF-3 induces translocation into the nucleus. Results obtained from in vitro studies, in which the impact of the different peptidase activities of the proteasome isoforms regarding to TLR signaling or the expression of effector molecules were investigated by different approaches, are summarized. Colors indicate the type of TLR stimulated to activate innate immune cells of different origin including human PBMCs, murine splenocytes, bone marrow cells and peritoneal macrophages. Each box illustrates both the model used to alter a specific peptidase activity of the proteasome—innate myeloid cells isolated from knock out mice or proteasome inhibitors with different specificity studied in innate myeloid cells, as well as, the observed effect either on the respective signaling pathway or on the production of respective effector molecules. (↓): reduced phosphorylation of a key molecule in the indicated signaling pathway or lower production of the effector molecule, = no alteration of signaling or production of the effector molecule. AP-1, activator protein 1; BTZ, bortezomib—a pan-specific proteasome inhibitor included because the i-proteasome is highly abundant in DCs (), CCR7, C-C chemokine receptor type 7; DC, dendritic cell; ERK, extracellular signal–regulated kinases; IκBs, inhibitors of κB; IKK, IκB kinase; IP-10, interferon-gamma induced protein 10; IRF3, interferon regulatory factor 3; JNK, c-Jun N-terminal kinase; MAPK, mitogen-activated protein kinase; MCP-1, monocyte chemoattractant protein 1; Mip2α, macrophage inflammatory protein 2α; MKK, mitogen-activated protein kinase kinase; MyD88, myeloid differentiation primary response 88; NF-κB, nuclear factor-κB; ONX 0914, immunoproteasome inhibitor (); RANTES, regulated on activation; normal T cell expressed and secreted; T1IFN, type I interferon; TAK1, transforming growth factor-β activated kinase 1; TLR, Toll-like receptor; TNF-α, tumor necrosis factor α; TRAF, TNF receptor associated factor; TRIF, TIR-domain-containing adapter inducing IFNβ. () () () () () () () () () () () () () () () () () ().
Paper: Proteasomal Protein Degradation: Adaptation of Cellular Proteolysis With Impact on Virus—and Cytokine-Mediated Damage of Heart Tissue During Myocarditis. Antje Beling, et al. Front Immunol. 2018;9:2620. PMC6279938, F1
Pathway figure: Impact of i-proteasome subunits on innate immune signaling in myeloid cells
